SULT1E1 inhibition leading to uterine adenocarcinoma via increased estrogen availability at target organ level
Adverse outcome pathway 504, AOP-Wiki. Short name: SULT1E1 inhibition and increased oestradiol availability

Abstract:
As for other steroids, the circulatory transport and action of estrogens in target tissues are regulated by a complex interplay between sulfation and desulfation pathways. Non-sulfated estrogens may exert their biological effect by binding to the cognate nuclear receptor or may be downstream converted to more active steroids. Sulfated steroids are highly soluble, and this facilitates not only their renal excretion, but also their circulatory transit fuelling peripheral steroid metabolism. Sulfated steroids, as such, are inert and unable to bind and activate their nuclear receptor; active transportation into the cell and intracellular desulfation are required (Foster and Mueller, 2018). The expression and activities of enzymes involved in these pathways is regulated by hormonal factors, and it shows a cyclic pattern in the human endometrium. Sulfation and desulfation pathways dramatically alter the levels of available active steroids and in disease, such as steroid dependent cancer, where the SULT pathway is down-regulated (decreased enzyme expression and activity), while steroid sulfatase (STS) activity is elevated (reviewed in Mueller et al., 2015). Potent inhibitors of estrogen sulfotransferases have the potential to increase the bioavailability of E2 in target tissues (e.g. uterus), thereby causing an estrogenic effect.

Events in order:
1. Molecular initiating event: Inhibition of Sulfotransferase E1 (SULT1E1) [molecular level]
2. Key event: Estradiol availability, increased [tissue level]
3. Adverse outcome: Activation, estrogen receptor alpha [molecular level]

Causal links:
- Inhibition of Sulfotransferase E1 (SULT1E1) -> Estradiol availability, increased (adjacent)
- Estradiol availability, increased -> Activation, estrogen receptor alpha (adjacent)

Prototypical stressors: 17beta-Estradiol (CAS 50-28-2); Polychlorinated biphenyls; mixture of specific PCBs (CAS NOCAS); Tetrabromobisphenol A (CAS 79-94-7); 1-Ethyl-1-nitrosourea (CAS 759-73-9); Triclosan (CAS 3380-34-5); Cyclizine (CAS 82-92-8); Redox status

Taxa (evidence): mammals
Life stages: Adults
Sex: Female

Development strategy:
Please refer to the EFSA Scientific Opinion for an overview of the Context and Strategy of the AOP development.

Domain of applicability:
Life stage applicability: the relevant life stage for this AOP is adulthood.
Taxonomic Applicability: Based on the majority of the available evidence the taxonomic applicability domains of this AOP is mammals. Most evidence for this AOP has been gathered primarily from laboratory rodents and humans.
Sex Applicability: This AOP applies to females. Inhibition of SULT1E1 in pre- and post-menopausal period can have impacts on the E2 bioavailability and consequently on the ER activation in uterus.

Essentiality of the key events:
Essentiality MIE1. SULT1E1 inhibition
Direct evidence
None
Indirect evidence (because this evidence is not related to the blockage of KEupstream, but is related to evidence that modulating the KE upstream the KE downstream is changed):
- The antimicrobial agent Triclosan was found to up-regulate the expression of uterine CaBP-9k and complement C3; the mRNA expression is blocked by the steroid antagonists ICI and RU (Jung et al., 2012)
- Barbosa et al., 2020 (review). Several classes of drugs may indirectly modulate SULT1E1 activity. For instance, glucocorticoids, such as dexamethasone (Dex), have been shown to reduce estrogenic activity in vivo and in vitro by increasing the expression of SULT1E1. The induction of SULT1E1 and the resultant inhibition of estrogen activity by Dex were consistent with previous reports that glucocorticoids can inhibit estrogen responses.
- Qian et al., 2001. Evidence from mutation and knockout models demonstrated that targeted disruption, in male mice, of estrogen sulfotransferase (EST), causes structural and functional lesions in the male reproductive system. Although knockout males were fertile and phenotypically normal initially, they developed age dependent Leydig cell hypertrophy/hyperplasia and seminiferous tubule damage. Development of these lesions in the testis could be recapitulated by exogenous E2 administration in younger knockout mice, suggesting that they arose in older knockout mice from chronic estrogen stimulation. These finding suggested a role of estrogen metabolism in intracrine and paracrine estrogen regulation.
- Tong et al., 2005. Another study is showing that ablation of the mouse Sult1e1 gene caused placental thrombosis and spontaneous fetal loss. The fetal death is caused by estrogen excess related to the lack of SULT1E1 in placenta. Similar placental defects were induced in wild-type (WT) animals exposed to high doses of estrogen.
- Hirata et al., 2008. increase single nucleotide polymorphism for SULT1A1 and SULT1E1 genes may be risk factor for endometrial cancer in Caucasian.
Essentiality KE1: Estradiol availability, increased
Direct evidence
- Ovariectomized (OVX) rodents are commonly used for studying the influence of estrogen deprivation in intact organisms; proliferation of the vagina and uterus in rodents is stimulated by ovarian estrogen, and ovariectomy induces regression of these tracts. OVX rodents are also quite used to study the effect of menopause and of estrogen-based treatments in reversing menopausal changes in women.
- Evidence that the Uterotrophic action of E2 depends on its binding to receptors was first provided by experiments with specific binding inhibitors. Certain substances, such as ethamoxytriphetol (MER-25, Richardson-Merrell), clomiphene, nafoxidine (Upjohn-11,100), and CI-628 (Parke-Davis) (Fig. I), which had been known to inhibit the uterotrophic action of oestradiol, were shown to prevent the characteristic uptake of estrogens by target tissues in vivo (reviewed by Jensen and DeSombre, 1973).
- Evidence that a decrease of oestradiol availability in estrogen responsive tissues such as uterus is leading to the implication related to a lack of estrogen receptor activation is observed in menopausal women that develop symptoms such as, loss of bone density, hot flushes and cardiovascular problems (Paterni et al., 2014).
- E2-induced uterine epithelial cell proliferation is mediated by stromal ERα. ERα knockout mice showed no expression of estrogen responsive genes in the uterus, and the basic levels of PR mRNA in the aERKO uterus were equal to those in wild type mice (Yu et al., 2022).
- In Sprague Dawley rats Triclosan was found to increase uterine weight of immature rats and up-regulate the expression of calbidin-D9k (CaBP-9k) and complement C3 (C3) indicating that TCS can induce their expression mediated by estrogenic activity. Co-treatment with steroid antagonists ICI 182,780 (ICI) and RU 486 in conjunction with TCS (37.5 mg/kg) reversed TCS-induced uterine weight and CaBP-9k mRNA and protein expression increases in immature rats (Jung et al., 2012).
- In Sprague Dawley rats MP and EP were found to increase uterine weight. The uterotrophic effects were antagonized in rats treated with 25 μ g/kg bw/day E2, 20 mg/kg bw/day MP, or 20 mg/kg bw/day EP in combination with 10 mg/kg bw/day fulvestrant (FULV) (Sun et al.,2016)

Weight of evidence:
KER title | Biological Plausibility | Empirical Support | Essentiality | Brief Explanation (summary)
KER 1: SULT1E1 inhibition leads to Increased E2 availability | H | L | L->M | Biological Plausibility. The role of SULT1E1 in estrogen sulfatation with consequent inactivation of E2 is a consolidated scientific concept (dogma). As consequence, the inhibition of SULT1E1 leading to higher free E2 level in target tissue is considered a high biological plausible KER. Empirical Support. There are no studies reporting a dependent change in both events following the exposure to a specific stressor. In fact, the endpoints described by the two KEs have never been measured in the same study. The empirical support was therefore considered low. Essentiality. Indirect evidence where the estrogenic effects of SULT1E1 inhibitor is reversed by steroid antagonists is reported for specific stressor (Jung et al., 2012). Moreover, several classes of drugs may indirectly modulate SULT1E1 activity: mouse uterine estrogen responses were inhibited by Dexamethasone, a glucocorticoid drug, in a SULT1E1 dependent manner. In fact, glucocorticoids are known to interact with the glucocorticoid receptor (GR) which acts as a transcriptional factor promoting the upregulation of one of its transcriptional target, SULT1E1. Consequently, SULT1E1 induction is responsible for reducing the level of active estrogen resulting in inhibition of estrogen activity (reviewed by Barbosa et al., 2020). The available evidence on KO models is mainly in support of the KER and highlighted that modulation of MIE is associated to effects indicative of an increase of E2 availability; this evidence is mainly available in males. Evidence on mutation and knockout models demonstrated that targeted disruption, in male mice, of estrogen sulfotransferase (EST), causes structural and functional lesions in the male reproductive system. Although knockout males were fertile and phenotypically normal initially, they developed age dependent Leydig cell hypertrophy/hyperplasia and seminiferous tubule damage. Development of these lesions in the testis could be recapitulated by exogenous E2 administration in younger knockout mice, suggesting that they arose in older knockout mice from chronic estrogen stimulation. These finding suggested a role of estrogen metabolism in intracrine and paracrine estrogen regulation (Qian et al., 2001). Ablation of the mouse Sult1e1 gene caused placental thrombosis and spontaneous foetal loss. The foetal death is caused by estrogen excess related to the lack of SULT1E1 in placenta. Similar placental defects were induced in wild-type (WT) animals exposed to high doses of estrogen (Tong et al., 2005). Moreover, increase single nucleotide polymorphisms in SULT1E1 is associated to increase risk of endometrial cancer (an estrogen-dependent cancer) in Caucasians (Hirata et al., 2007). The total available evidence is limited and mainly based on indirect data; the essentiality was therefore graded low to moderate.
KER 2: Increased E2 availability leads to Activation, estrogen receptor alpha | H | H -> M | M -> H | Biological Plausibility. The biological plausibility of this KERs is linked to the physiological role of E2 on estrogen-responsive tissues of all mammals and is a consolidated scientific concept (dogma). The biological plausibility is therefore high. Empirical support. Empirical evidence for this KE is extrapolated from a study investigating the interaction between E2 and estrogen receptor in uterus of mice: the E2 administration in OVX mice increase the expression of E2 and ER mRNA in the cells (Bergman et al., 1992). In addition, empirical evidence may be extrapolated from different studies investigating the MoA of specific stressors (i.e., TBBPA, Parabens and Triclosan ); however, in these cases the evidence is indirect since the two events are not measured in the same experiment. Essentiality. Ovariectomized (OVX) rodents are commonly used for studying the influence of estrogen deprivation in intact organisms; proliferation of the vagina and uterus in rodents is stimulated by ovarian estrogen, and ovariectomy induces regression of these tracts. OVX rodents are also quite used to study the effect of menopause and of estrogen-based treatments in reversing menopausal changes in women. In addition to this, one of the first study investigating the role of E2 in in vivo organisms, underlined that the uptake of E2 by target tissues in vivo is prevented by treatment with inhibitors of uterotrophic action of oestradiol providing evidence that the reactivity of oestradiol depends on its binding to estrogen receptor (Jensen and Sombre, 1973). The essentiality of this KER is also supported by direct evidence with specific stressors: in Sprague Dawley rats Triclosan was found to increase uterine weight of immature rats and up-regulate the expression of calbidin-D9k (CaBP-9k) and complement C3 (C3) indicating that TCS can induce their expression mediated by estrogenic activity. Co-treatment with steroid antagonists ICI 182,780 (ICI) and RU 486 in conjunction with TCS reversed TCS-induced uterine weight and CaBP-9k mRNA and protein expression increases in immature rats (Jung et al.,2012); in Sprague Dawley rats MP and EP were found to increase uterine weight. The uterotrophic effects of methyl and ethylparaben were antagonized in rats treated with E2, MP, or EP in combination with fulvestrant (FULV) (Sun et al., 2016). The essentiality has been graded moderate to high. The evidence is strong; however, there are further data that can be used in support of this that were not evaluated/assessed as part of this AOP.

Known modulating factors:
Modulating Factor (MF) | Influence or Outcome | KER(s) involved
| |

Quantitative considerations:
At present, the overall quantitative understanding of the AOP is insufficient to directly link a measure of chemical potency as a SULT1E1 inhibitor to a quantitative prediction of effect on uterine adenocarcinoma trough an increase of oestradiol bioavailability in uterus.

References:
Barbosa ACS, Feng Y, Yu C, Huang M and Xie W, 2019. Estrogen sulfotransferase in the metabolism of estrogenic drugs and in the pathogenesis of diseases. Expert Opin Drug Metab Toxicol, 15:329-339. doi: 10.1080/17425255.2019.1588884
Bergman MD, Schachter BS, Karelus K, Combatsiaris EP, Garcia T and Nelson JF, 1992. Up-regulation of the uterine estrogen receptor and its messenger ribonucleic acid during the mouse estrous cycle: the role of estradiol. Endocrinology, 130:1923-1930. doi: 10.1210/endo.130.4.1547720
Foster PA and Mueller JW, 2018. Sulfation pathways: insights into steroid sulfation and desulfation pathways. Journal of Molecular Endocrinology, 61, T271–t283
Hirata H, Hinoda Y, Okayama N, Suehiro Y, Kawamoto K, Kikuno N, Rabban JT, Chen LM and Dahiya R, 2008. CYP1A1, SULT1A1, and SULT1E1 polymorphisms are risk factors for endometrial cancer susceptibility. Cancer, 112:1964-1973. doi: https://doi.org/10.1002/cncr.23392
Jensen EV and DeSombre ER, 1973. Estrogen-receptor interaction. Science, 182:126-134. doi: 10.1126/science.182.4108.126
Jung EM, An BS, Choi KC and Jeung EB, 2012. Potential estrogenic activity of Triclosan in the uterus of immature rats and rat pituitary GH3 cells. Toxicol Lett, 208:142-148. doi: 10.1016/j.toxlet.2011.10.017
Mueller JW, Gilligan LC, Idkowiak J, Arlt W and Foster PA, 2015. The Regulation of Steroid Action by Sulfation and Desulfation. Endocrine Reviews, 36, 526–563.
Paterni I, Granchi C, Katzenellenbogen JA and Minutolo F, 2014. Estrogen receptors alpha (ERα) and beta (ERβ): subtype-selective ligands and clinical potential. Steroids, 90:13-29. doi: 10.1016/j.steroids.2014.06.012
Qian YM, Sun XJ, Tong MH, Li XP, Richa J and Song W-C, 2001. Targeted Disruption of the Mouse Estrogen Sulfotransferase Gene Reveals a Role of Estrogen Metabolism in Intracrine and Paracrine Estrogen Regulation. Endocrinology, 142:5342-5350. doi: 10.1210/endo.142.12.8540
Sun L, Yu T, Guo J, Zhang Z, Hu Y, Xiao X, Sun Y, Xiao H, Li J, Zhu D, Sai L and Li J, 2016. The estrogenicity of methylparaben and ethylparaben at doses close to the acceptable daily intake in immature Sprague-Dawley rats. Sci Rep, 6:25173. doi: 10.1038/srep25173
Tong MH, Jiang H, Liu P, Lawson JA, Brass LF and Song WC, 2005. Spontaneous fetal loss caused by placental thrombosis in estrogen sulfotransferase-deficient mice. Nat Med, 11:153-159. doi: 10.1038/nm1184
Yu, K., Huang, Z. Y., Xu, X. L., Li, J., Fu, X. W., & Deng, S. L. (2022). Estrogen receptor function: impact on the human endometrium. Frontiers in endocrinology, 13, 827724.